Calvin cycle in Vitis sp. (Grape)

Class: Carbohydrate biosynthesis

Member: Phosphoribulokinase, chloroplastic, UniProt P85112, EC 2.7.1.19
  D-ribulose 5-phosphate + ATP = D-ribulose 1,5-bisphosphate + ADP + H(+) [RHEA:19365]
  Regulation: Light regulated via thioredoxin by reversible oxidation/reduction of sulfhydryl/disulfide groups.
  Location: Plastid, chloroplast
  Evidence for the pathway: curator inference
